# Dexfenfluramine hydrochloride (USAN)
KEGG drug D03713
Also called: d-Fenfluramine hydrochloride; Redux (TN)

Properties
- Formula: C12H16F3N. HCl
- Exact mass: 267.1002
- Mol weight: 267.72

Efficacy
- Appetite suppressant (systemic), Serotonin reuptake inhibitor

Targets
- SLC6A4 (HTT)

Pathways of the targets
- Serotonergic synapse (hsa04726)

Metabolism
- Enzyme: CYP2D6

Class
- Gastrointestinal agent
- DG01705  Anoretic
- DG01704  Phenethylamine anorexic
- Metabolizing enzyme substrate
- DG01644  CYP2D6 substrate

Classification
- Anatomical Therapeutic Chemical (ATC) classification > A ALIMENTARY TRACT AND METABOLISM > A08 ANTIOBESITY PREPARATIONS, EXCL. DIET PRODUCTS > A08A ANTIOBESITY PREPARATIONS, EXCL. DIET PRODUCTS > A08AA Centrally acting antiobesity products > A08AA04 Dexfenfluramine
- Drug groups > Gastrointestinal agent > DG01705  Anoretic > DG01704  Phenethylamine anorexic > DG00105  Dexfenfluramine
- Drug groups > Metabolizing enzyme substrate > DG01644  CYP2D6 substrate > DG00105  Dexfenfluramine
- Target-based classification of drugs > Transporters > Solute carrier family > SLC6 > SLC6A4 (HTT)
- Drug metabolizing enzymes and transporters [br08309.html] > Drug metabolizing enzymes

Comment
- ATC code: A08AA04
- Chemical structure group: DG00105

Cross-references
- CAS: 3239-45-0
- PubChem: 17397804
- ChEBI: 59730
- LigandBox: D03713
- J-GLOBAL: J263.328K
